A human gene variant entry

[Variations]
  overexpression

[Networks]
  ERK signaling (cancer) (nt06210)
  PI3K signaling (cancer) (nt06214)
  Colorectal cancer (nt06260)
  MAPK signaling (nt06526)
  PI3K signaling (nt06530)

[Diseases]
  Colorectal cancer (H00020)

This variant is AREG overexpression.
KEGG variant 374v1, Homo sapiens
Type: Gain of function
Gene: AREG  amphiregulin preproprotein

[References]
  Di Fiore F et al. Molecular determinants of anti-EGFR sensitivity and resistance in metastatic colorectal cancer. Br J Cancer 103:1765-72 (2010) doi:10.1038/sj.bjc.6606008
  Jing C et al. Prognostic value of amphiregulin and epiregulin mRNA expression in metastatic colorectal cancer patients. Oncotarget 7:55890-55899 (2016) doi:10.18632/oncotarget.10151
  Li XD et al. Amphiregulin and epiregulin expression in colorectal carcinoma and the correlation with clinicopathological characteristics. Onkologie 33:353-8 (2010) doi:10.1159/000315380
